# PreQ1 regulon

Organism: Clostridium kluyveri DSM 555
Source: RegPrecise 3
Regulator type: RNA regulatory element
Size: 4 genes in 1 operons
Method: comparative genomics reconstruction; positions are relative to the first gene's start codon

Regulated operons:
Operon COG1924-COG1775-queC-queT
  Element: CAAGACAGTTCGTGA... at -138 (score 25.9)
  COG1924 (CKL_0422): Activator of 2-hydroxyglutaryl-CoA dehydratase (HSP70-class ATPase domain)
  COG1775 (CKL_0423): Benzoyl-CoA reductase/2-hydroxyglutaryl-CoA dehydratase subunit, BcrC/BadD/HgdB
  queC (CKL_0424): Queuosine Biosynthesis QueC ATPase
  queT (CKL_0425): Substrate-specific component QueT (COG4708) of predicted queuosine-regulated ECF transporter

Biological process: Queuosine biosynthesis
Effector: Pre-queuosine1
Regulator family: RF00522
Regulog: PreQ1 - Clostridiaceae
